Btg2: innate immunity interactions
Curated in InnateDB. Organism: Mus musculus.

Cnot8 interacts with Btg2 (physical association). pull down, PMID 20211142